PathWhiz transport with no transporter recorded (Bacteria)

Ketoleucine: Mitochondrial Inner Membrane => Cytosol
nitrite : Cell Membrane <=> Cytosol (Active)
L-Cystine: Cell Membrane => Cytoplasm; Glutamylglutamic acid: Cell Membrane <= Cytoplasm (Active)